MNXR184687: [acyl-carrier-protein] phosphodiesterase

Reaction: (R)-4'-phosphopantetheine (MNXM373) + Myosin light chain (MNXM96087) = ACP (MNXM740696) + H2O (WATER)
Not balanced or not checked.
Compounds:
- (R)-4'-phosphopantetheine (MNXM373; chebi:61723), C11H21N2O7PS, charge -2, SMILES CC(C)(COP(=O)([O-])[O-])[C@@H](O)C(=O)NCCC(=O)NCCS
- Myosin light chain (MNXM96087; keggC:C01003), C4H6N2O3*2, charge 0, SMILES [*]NC(=O)[C@H](CO)NC([*])=O
- ACP (MNXM740696; seedM:cpd11493)
- H2O (WATER; mnx:WATER), H2O, charge 0, SMILES [H]O[H]
EC numbers: 3.1.4.14 ([acyl-carrier-protein] phosphodiesterase)

The same reaction in each source database:
- ModelSEED rxn42581: H2O + ACP = H+ + Phosphopantetheine + Myosin light chain
